Alpha-N-acetylglucosaminidase (gene NAGLU, UniProt P54802, HMDBP01596); also called Alpha-N-acetylglucosaminidase 77 kDa form, Alpha-N-acetylglucosaminidase 82 kDa form, N-acetyl-alpha-glucosaminidase, NAG

Organism: Homo sapiens
Type: enzyme
EC: 3.2.1.50
Location: Lysosome
General function: Involved in alpha-N-acetylglucosaminidase activity
Specific function: Involved in the degradation of heparan sulfate.
Domains: NAGLU (PF05089), NAGLU_C (PF12972), NAGLU_N (PF12971)

Reactions:
reaction R07816 (experimental data)

Associated metabolites:
N-Acetyl-D-glucosamine (PMID 15112051, 16349528, 15932346, 17414423, 17576230, 11752352); Water

Pathways:
Glycosaminoglycan degradation (map00531); Lysosome (map04142)

Gene Ontology:
Biological process: small molecule metabolic process; carbohydrate metabolic process; glycosaminoglycan catabolic process; nervous system development
Cellular component: lysosomal lumen
Molecular function: alpha-N-acetylglucosaminidase activity

References:
PMID 19159218, PMID 15489334, PMID 11793481, PMID 8650226, PMID 8776591, PMID 8703123, PMID 9443875, PMID 9443878, PMID 9832037, PMID 9950362, PMID 10094189, PMID 11068184, PMID 11153910, PMID 11286389, PMID 12202988, PMID 11836372, PMID 14984474, PMID 15933803, PMID 16151907